QPCTL: innate immunity interactions
Curated in InnateDB. Organism: Homo sapiens.

YWHAE interacts with QPCTL (physical association). anti tag coimmunoprecipitation, epithelial cell, embryonic kidney cell line, PMID 20462248; affinity chromatography technology, PMID 20462248